ubiquitin carboxyl-terminal hydrolase L1
KEGG ortholog K05611
Symbol: UCHL1
EC: 3.4.19.12

[Pathways]
  Parkinson disease (map05012)
  Pathways of neurodegeneration - multiple diseases (map05022)

[Diseases]
  Parkinson disease (H00057)
  Hereditary spastic paraplegia (H00266)

[Functional classification]
  KEGG Orthology (KO) > Brite Hierarchies > Protein families: metabolism > Peptidases and inhibitors
  KEGG Orthology (KO) > Brite Hierarchies > Protein families: genetic information processing > Ubiquitin system
  Enzymes > 3. Hydrolases > 3.4  Acting on peptide bonds (peptidases) > 3.4.19  Omega peptidases > 3.4.19.12  ubiquitinyl hydrolase 1
  Peptidases and inhibitors > Cysteine peptidases > Family C12: ubiquitin C-terminal hydrolase family
  Ubiquitin system > Deubiquitinating enzyme (DUB) > Ubiquitin-specific proteases (UBPs) > UCH

[Genes in model organisms]
  Homo sapiens (human): UCHL1
  Mus musculus (house mouse): Uchl1
  Rattus norvegicus (rat): Uchl1
  Danio rerio (zebrafish): uchl1

[Cross-references]
  GO: 0004843

[References]
  Liu Y et al. The UCH-L1 gene encodes two opposing enzymatic activities that affect alpha-synuclein degradation and Parkinson's disease susceptibility. Cell 111:209-18 (2002) doi:10.1016/S0092-8674(02)01012-7
  Day IN et al. The structure of the human gene encoding protein gene product 9.5 (PGP9.5), a neuron-specific ubiquitin C-terminal hydrolase. Biochem J 268:521-4 (1990) PMID:2163617
